microRNA: mmu-miR-505-3p
Species: Mus musculus
Database: miRTarBase
Content: experimentally tested microRNA to target interactions; genes are those of the organism named

Repressed targets with strong evidence (1):
- Srsf1 (serine and arginine-rich splicing factor 1): Luciferase reporter assay, Microarray, Western blot, qRT-PCR; PMID 20923760

Weak evidence from HITS-CLIP, PMID 19536157 (1):
- Tmem151b (transmembrane protein 151B)

Weak evidence from HITS-CLIP, PMID 21258322 (4):
Fbxl16, Vmp1, Gxylt1, Trim67

Weak evidence from HITS-CLIP, PMID 23142080 (1):
Lins1

Weak evidence from HITS-CLIP, PMID 23597149 (1):
- Mmachc (methylmalonic aciduria cblC type, with homocystinuria)
